Pathway figure: Ca2+ transport remodelling in conferring apoptosis resistance in cancer cells
Paper: Remodelling of Ca2+ transport in cancer: how it contributes to cancer hallmarks?. Natalia Prevarskaya, et al. Philos Trans R Soc Lond B Biol Sci. 2014 Mar 19;369(1638):20130097. PMC3917351, F2
Candidate Homo sapiens genes, from OCR of the figure and alias matching: TRPC1, TRPC4, STIM1, TRPV6, TRPV1, ORAI1

Caption: Ca2+ transport remodelling in conferring apoptosis resistance in cancer cells. Black arrows show the sequence of events; step-by-step following of black arrows enables a specific pathway to be traced; green upward arrows in the boxes indicate increased expression and/or function of certain protein(s) or stimulation of a specified process; orange downward arrows in the boxes indicate decreased expression and/or function of certain protein(s) or inhibition of a specified process. The boxes related to Ca2+ entry, Ca2+ release and Ca2+ extrusion mechanisms are coloured in blue, green and magenta, respectively. See text for details. Abbreviations in addition to those specified for . MPT, mitochondrial permeability transition; PMCA, plasma membrane calcium ATPase. (Online version in colour.)
